Unfolded protein response signaling with their regulating microRNAs
Cellular Senescence and Extracellular Vesicles in the Pathogenesis and Treatment of Obesity—A Narrative Review. Yicong Liang, et al. Int J Mol Sci. 2024 Jul;25(14). PMC11276987, F4

Unfolded protein response signaling with their regulating microRNAs. miRNAs have a crucial role in shaping the UPR, while miRNA expression is also regulated by UPR. miR-181, miR-30, miR-199a, miR-495, and miR-375 negatively regulate GRP78. On the other hand, miR-322 suppresses IRE1. XBP1 and RIDD signaling, members of IRE1 branch in UPR, regulate miR-153, miR-346, miR-34a, miR-17, miR-96, and miR-125b. Additionally, miR-34c, miR-665, and miR-30c are known to target XBP1, while miR-26a suppresses eIF2α, reducing the protein translation. Certain miRNAs also form a link between UPR branches. In this direction, PERK-mediated miR-30c activation inhibits XBP1 pathway and establishes a negative crosstalk between PERK and IRE1 branches of UPR. Reproduced from Demirel-Yalciner (2022) [80]

Text mining of the figure suggests these Homo sapiens genes: ATF6, EIF2A, TRAF2, XBP1, ATF4
